Organism: Homo sapiens
Source: UniProt keyword, keyword

Members (2):
EPHX1, EPHX2

Category: Aromatic hydrocarbons catabolism